# ddf2 regulon

Organism: Arabidopsis thaliana
Source: AGRIS AtRegNet

Activated targets (1):
- HAK5 (AT4G13420), high affinity K+ transporter 5: direct, Activation et al., PMID 23825216

Regulator gene: AT1G63030, Integrase-type DNA-binding superfamily protein
